A biosynthetic gene cluster
Organism: Candidatus Entotheonella serta (NCBI taxon 1652106)
Biosynthetic class: PKS, Type III
Locus: MG844359.1, positions 90048-91866
Annotation: completeness unknown, quality questionable, entry retired (validation failed).

Genes, in cluster order
- cepB (AVI26429.1): methyltransferase. predicted role: other
- cepA (AVI26430.1): type III polyketide synthase. predicted role: biosynthetic; domains Chal_sti_synt_N, Chal_sti_synt_C
- cepA (ETX03396.1): type III polyketide synthase
- cepB (ETX03395.1): methyltransferase

References: doi:10.1002/cbic.201900352

This cluster makes 4-hydroxy-6-pentadecyl-2H-pyran-2-one, 4-hydroxy-6-(2-oxoheptadecyl)-2H-pyran-2-one, 5-pentadecylbenzene-1,3-diol, 5-pentadecylbenzene-1,2,3-triol and 1 more (MIBiG BGC0001938).

Compounds
- 4-hydroxy-6-pentadecyl-2H-pyran-2-one: C20H34O3, 322.2508 Da; class Alkylresorcinol/phloroglucinol polyketide; SMILES CCCCCCCCCCCCCCCC1=CC(O)=CC(=O)O1; structure evidence: NMR [doi:10.1002/cbic.201900352]; database ids npatlas:NPA032021
- 4-hydroxy-6-(2-oxoheptadecyl)-2H-pyran-2-one: C22H36O4, 364.2614 Da; class Alkylresorcinol/phloroglucinol polyketide; SMILES CCCCCCCCCCCCCCCC(=O)CC1=CC(O)=CC(=O)O1; structure evidence: MS/MS [doi:10.1002/cbic.201900352]; database ids npatlas:NPA032022
- 5-pentadecylbenzene-1,3-diol: also called Adipostatin A; C21H36O2, 320.2715 Da; class Alkylresorcinol/phloroglucinol polyketide; SMILES CCCCCCCCCCCCCCCC1=CC(=CC(=C1)O)O; structure evidence: Experimental values match with authentic standard [doi:10.1002/cbic.201900352]; database ids npatlas:NPA008167
- 5-pentadecylbenzene-1,2,3-triol: C21H36O3, 336.2664 Da; class Alkylresorcinol/phloroglucinol polyketide; SMILES CCCCCCCCCCCCCCCC1=C(O)C(O)=CC(O)=C1; structure evidence: Experimental values match with authentic standard [doi:10.1002/cbic.201900352]; database ids npatlas:NPA032023
- 3-hydroxy-5-pentadecylcyclohexa-3,5-diene-1,2-dione: C21H34O3, 334.2508 Da; class Alkylresorcinol/phloroglucinol polyketide; SMILES CCCCCCCCCCCCCCCC1=CC(=O)C=C(O)C1=O; structure evidence: Experimental values match with authentic standard [doi:10.1002/cbic.201900352]; database ids npatlas:NPA032024